FGF4: pathway-derived functional interactions
Reactome functional interaction network. Organism: Homo sapiens.

- FGF4 acts on [activation, catalysis] HRAS, KRAS, NRAS.
- FGF4 acts on [catalysis, same complex, shared input] RPS27A, UBA52, UBB, UBC.
- FGF4 acts on and is acted on by [activation, catalysis, same reaction, shared input] FGF2.
- FGF4 acts on and is acted on by [catalysis, same complex, shared input] FGFR2, FGFR3, FGFR4, FRS2.
- FGF4 acts on and is acted on by [catalysis, shared input] FGF1, FGF10, FGF16, FGF17, FGF18, FGF19, FGF20, FGF22, FGF23, FGF3, FGF5, FGF6, FGF7, FGF8, FGF9, KLB.
- FGF4 is acted on by [activation] GIPC1, IL1RAP, IL1RL1, IL33, IRAK1, IRAK4, MYD88, TGFBR3, TRAF6.
- FGF4 is acted on by [catalysis] MAPK1, MAPK3.
- FGF4 is acted on by [expression control, same reaction] POU5F1.
- FGF4 is acted on by [expression control] POU2F1.
- FGF4 is functionally linked, without direction, to [activation, inhibition] ANOS1.
- FGF4 is functionally linked, without direction, to [same complex, shared input] CBL, FGFRL1, FLRT1, FLRT2, FLRT3, FRS3, GAB1, GRB2, PIK3CA, PIK3R1, PLCG1, PTPN11, SHC1, SOS1.
- FGF4 is functionally linked, without direction, to [same complex] PIK3CB, PIK3R2.
- FGF4 is functionally linked, without direction, to [same reaction] BMP4, CTNNB1, GBX2, MYB, SOX2, TFAP2A, TFAP2C, WNT3A.
- FGF4 is inhibited by (-) [inhibition, same complex, shared input] FGFR1.